Drugs interfering with breast cancer (BC)- and obesity-related pathways
Obesity and Breast Cancer: Molecular Interconnections and Potential Clinical Applications. Valeria Simone, et al. Oncologist. 2016 Apr;21(4):404-417. PMC4828118, F3

Drugs interfering with breast cancer (BC)- and obesity-related pathways. Drugs commonly used in BC, obesity, and diabetes interfere with intracellular signaling hyperactivation in BC. Aromatase inhibitors inhibit enzyme aromatase in the conversion of androgens, such as testosterone and androstenedione, to estrogens, such as estradiol and estrone. SERMs, such as tamoxifen, bind to estrogen receptors and induce conformational changes that inhibit the expression of estrogen-related genes. In BC cells, high levels of proinflammatory cytokines such as TNF-α, typical in obese patients, activate IKKB that phosphorylates IkB, thus activating NF-κB, composed of its subunits p50 and p65. Furthermore, phosphorylation of TSC1 by IKKB activated by mTOR kinase is involved in cell growth and angiogenesis. Drugs targeting IKKB, such as aspirin, and mTOR inhibitors, such as everolimus and rapamycin, are potentially effective as anti-BC drugs in obese women. Metformin, an antidiabetes drug that can effectively reduce body weight, activates AMPK, which phosphorylates TSC2, having an inhibitory effect on mTOR. Activation of the mTOR pathway leads to the production of VEGF, mediated by transcription factor HIF1α, which could be targeted by bevacizumab.Abbreviations: AMPK, AMP-activated protein kinase; EREs, estrogen response elements; HIF1α, hypoxia inducible factor-1α, IKKB, IkB kinase β; NF-κB, nuclear factor κB; SERMs, selective estrogen receptor modulators; TNF-α, tumor necrosis factor-α; VEGF, vascular endothelial growth factor.

Candidate Homo sapiens genes, from OCR of the figure and alias matching: TSC2, TSC1, MTOR, HIF1A
